Pathway: Steroid hormone biosynthesis
Organism: Mus musculus (Mouse)

Class: Steroid hormone biosynthesis

Member: Steroid 17-alpha-hydroxylase/17,20 lyase, gene Cyp17a1, UniProt P27786, EC 1.14.14.19, 1.14.14.32
  a C21-steroid + reduced [NADPH--hemoprotein reductase] + O2 => a 17alpha-hydroxy-C21-steroid + oxidized [NADPH--hemoprotein reductase] + H2O + H(+) [RHEA:65760]
  progesterone + reduced [NADPH--hemoprotein reductase] + O2 => 17alpha-hydroxyprogesterone + oxidized [NADPH--hemoprotein reductase] + H2O + H(+) [RHEA:46308] PMID:36640554
  pregnenolone + reduced [NADPH--hemoprotein reductase] + O2 => 17alpha-hydroxypregnenolone + oxidized [NADPH--hemoprotein reductase] + H2O + H(+) [RHEA:50236] PMID:36640554
  17alpha-hydroxyprogesterone + reduced [NADPH--hemoprotein reductase] + O2 => androst-4-ene-3,17-dione + acetate + oxidized [NADPH--hemoprotein reductase] + H2O + 2 H(+) [RHEA:14753] PMID:36640554
  17alpha-hydroxyprogesterone + reduced [NADPH--hemoprotein reductase] + O2 => 16alpha,17alpha-dihydroxyprogesterone + oxidized [NADPH--hemoprotein reductase] + H2O + H(+) [RHEA:53216]
  16alpha,17alpha-dihydroxyprogesterone + reduced [NADPH--hemoprotein reductase] + O2 => 6beta,16alpha,17alpha-trihydroxyprogesterone + oxidized [NADPH--hemoprotein reductase] + H2O + H(+) [RHEA:53220]
  17alpha-hydroxypregnenolone + reduced [NADPH--hemoprotein reductase] + O2 => 3beta-hydroxyandrost-5-en-17-one + acetate + oxidized [NADPH--hemoprotein reductase] + H2O + 2 H(+) [RHEA:50244] PMID:36640554
  16alpha,17alpha-dihydroxypregnenolone + reduced [NADPH--hemoprotein reductase] + O2 => 3beta,16alpha-dihydroxy-androst-5-en-17-one + acetate + oxidized [NADPH--hemoprotein reductase] + H2O + 2 H(+) [RHEA:53224]
  3beta-hydroxyandrost-5-en-17-one + reduced [NADPH--hemoprotein reductase] + O2 => 3beta,16alpha-dihydroxy-androst-5-en-17-one + oxidized [NADPH--hemoprotein reductase] + H2O + H(+) [RHEA:47220]
  androst-4-ene-3,17-dione + reduced [NADPH--hemoprotein reductase] + O2 => 16alpha-hydroxyandrost-4-ene-3,17-dione + oxidized [NADPH--hemoprotein reductase] + H2O + H(+) [RHEA:53228]
  Cofactors: heme
  Regulation: Both 17alpha-hydroxylation and 17,20 lyase activities are significantly stimulated by the presence of cytochrome b5.
  Location: Endoplasmic reticulum membrane. Microsome membrane
  Evidence for the pathway: by similarity
Member: Aromatase, gene Cyp19a1, UniProt P28649, EC 1.14.14.14
  testosterone + 3 reduced [NADPH--hemoprotein reductase] + 3 O2 => 17beta-estradiol + formate + 3 oxidized [NADPH--hemoprotein reductase] + 4 H2O + 4 H(+) [RHEA:38191]
  androst-4-ene-3,17-dione + 3 reduced [NADPH--hemoprotein reductase] + 3 O2 => estrone + formate + 3 oxidized [NADPH--hemoprotein reductase] + 4 H2O + 4 H(+) [RHEA:38195]
  androst-4-ene-3,17-dione + reduced [NADPH--hemoprotein reductase] + O2 => 19-hydroxyandrost-4-ene-3,17-dione + oxidized [NADPH--hemoprotein reductase] + H2O + H(+) [RHEA:38199]
  19-hydroxyandrost-4-ene-3,17-dione + reduced [NADPH--hemoprotein reductase] + O2 => 19-oxo-androst-4-ene-3,17-dione + oxidized [NADPH--hemoprotein reductase] + 2 H2O + H(+) [RHEA:38203]
  19-oxo-androst-4-ene-3,17-dione + reduced [NADPH--hemoprotein reductase] + O2 => estrone + formate + oxidized [NADPH--hemoprotein reductase] + H2O + 2 H(+) [RHEA:38207]
  estrone + reduced [NADPH--hemoprotein reductase] + O2 => 2-hydroxyestrone + oxidized [NADPH--hemoprotein reductase] + H2O + H(+) [RHEA:47208]
  17beta-hydroxy-5alpha-androstan-3-one + reduced [NADPH--hemoprotein reductase] + O2 => 17beta,19-dihydroxy-3-oxo-5alpha-androstanone + oxidized [NADPH--hemoprotein reductase] + H2O + H(+) [RHEA:53200]
  17beta,19-dihydroxy-3-oxo-5alpha-androstanone + reduced [NADPH--hemoprotein reductase] + O2 => 17beta-hydroxy-3,19-dioxo-5alpha-androstanone + oxidized [NADPH--hemoprotein reductase] + 2 H2O + H(+) [RHEA:53204]
  17beta-hydroxy-3,19-dioxo-5alpha-androstanone + reduced [NADPH--hemoprotein reductase] + O2 => 17beta-hydroxy-3-oxo-19-nor-5alpha-androst-1-ene + formate + oxidized [NADPH--hemoprotein reductase] + H2O + 2 H(+) [RHEA:53276]
  Cofactors: heme
  Location: Endoplasmic reticulum membrane; Single-pass membrane protein. Microsome membrane; Single-pass membrane protein
  Function: A cytochrome P450 monooxygenase that catalyzes the conversion of C19 androgens, androst-4-ene-3,17-dione (androstenedione) and testosterone to the C18 estrogens, estrone and estradiol, respectively. Catalyzes three successive oxidations of C19 androgens: two conventional oxidations at C19 yielding 19-hydroxy and 19-oxo/19-aldehyde derivatives, followed by a third oxidative aromatization step that involves C1-beta hydrogen abstraction combined with cleavage of the C10-C19 bond to yield a phenolic A ring and formic acid. Alternatively, the third oxidative reaction yields a 19-norsteroid and formic acid. Converts dihydrotestosterone to delta1,10-dehydro 19-nordihydrotestosterone and may play a role in homeostasis of this potent androgen. Also displays 2-hydroxylase activity toward estrone. Mechanistically, uses molecular oxygen inserting one oxygen atom into a substrate, and reducing the second into a water molecule, with two electrons provided by NADPH via cytochrome P450 reductase (CPR; NADPH-ferrihemoprotein reductase).
  Evidence for the pathway: by similarity
Member: Cytochrome P450 1A1, gene Cyp1a1, UniProt P00184, EC 1.14.14.1, 4.2.1.152
  an alcohol + oxidized [NADPH--hemoprotein reductase] + H2O + H(+) => an organic molecule + reduced [NADPH--hemoprotein reductase] + O2 [RHEA:17149]
  estrone + reduced [NADPH--hemoprotein reductase] + O2 => 2-hydroxyestrone + oxidized [NADPH--hemoprotein reductase] + H2O + H(+) [RHEA:47208]
  estrone + reduced [NADPH--hemoprotein reductase] + O2 => 4-hydroxyestrone + oxidized [NADPH--hemoprotein reductase] + H2O + H(+) [RHEA:47292]
  estrone + reduced [NADPH--hemoprotein reductase] + O2 => 6alpha-hydroxyestrone + oxidized [NADPH--hemoprotein reductase] + H2O + H(+) [RHEA:47308]
  estrone + reduced [NADPH--hemoprotein reductase] + O2 => 15alpha-hydroxyestrone + oxidized [NADPH--hemoprotein reductase] + H2O + H(+) [RHEA:47312]
  estrone + reduced [NADPH--hemoprotein reductase] + O2 => 16alpha-hydroxyestrone + oxidized [NADPH--hemoprotein reductase] + H2O + H(+) [RHEA:47204]
  17beta-estradiol + reduced [NADPH--hemoprotein reductase] + O2 => 2-hydroxy-17beta-estradiol + oxidized [NADPH--hemoprotein reductase] + H2O + H(+) [RHEA:47212]
  17beta-estradiol + reduced [NADPH--hemoprotein reductase] + O2 => 4-hydroxy-17beta-estradiol + oxidized [NADPH--hemoprotein reductase] + H2O + H(+) [RHEA:47280]
  17beta-estradiol + reduced [NADPH--hemoprotein reductase] + O2 => 6alpha-hydroxy-17beta-estradiol + oxidized [NADPH--hemoprotein reductase] + H2O + H(+) [RHEA:47284]
  17beta-estradiol + reduced [NADPH--hemoprotein reductase] + O2 => 7alpha-hydroxy-17beta-estradiol + oxidized [NADPH--hemoprotein reductase] + H2O + H(+) [RHEA:47288]
  17beta-estradiol + reduced [NADPH--hemoprotein reductase] + O2 => 15alpha-hydroxy-17beta-estradiol + oxidized [NADPH--hemoprotein reductase] + H2O + H(+) [RHEA:47276]
  (5Z,8Z,11Z)-eicosatrienoate + reduced [NADPH--hemoprotein reductase] + O2 => 19-hydroxy-(5Z,8Z,11Z)-eicosatrienoate + oxidized [NADPH--hemoprotein reductase] + H2O + H(+) [RHEA:50076]
  (5Z,8Z,11Z,14Z)-eicosatetraenoate + reduced [NADPH--hemoprotein reductase] + O2 => 16-hydroxy-(5Z,8Z,11Z,14Z)-eicosatetraenoate + oxidized [NADPH--hemoprotein reductase] + H2O + H(+) [RHEA:49972]
  (5Z,8Z,11Z,14Z)-eicosatetraenoate + reduced [NADPH--hemoprotein reductase] + O2 => 17-hydroxy-(5Z,8Z,11Z,14Z)-eicosatetraenoate + oxidized [NADPH--hemoprotein reductase] + H2O + H(+) [RHEA:49968]
  (5Z,8Z,11Z,14Z)-eicosatetraenoate + reduced [NADPH--hemoprotein reductase] + O2 => 18-hydroxy-(5Z,8Z,11Z,14Z)-eicosatetraenoate + oxidized [NADPH--hemoprotein reductase] + H2O + H(+) [RHEA:39811]
  (5Z,8Z,11Z,14Z)-eicosatetraenoate + reduced [NADPH--hemoprotein reductase] + O2 => 19-hydroxy-(5Z,8Z,11Z,14Z)-eicosatetraenoate + oxidized [NADPH--hemoprotein reductase] + H2O + H(+) [RHEA:39759]
  (5Z,8Z,11Z,14Z,17Z)-eicosapentaenoate + reduced [NADPH--hemoprotein reductase] + O2 => 19-hydroxy-(5Z,8Z,11Z,14Z,17Z)-eicosapentaenoate + oxidized [NADPH--hemoprotein reductase] + H2O + H(+) [RHEA:39787]
  (5Z,8Z,11Z,14Z)-eicosatetraenoate + reduced [NADPH--hemoprotein reductase] + O2 => (8R,9S)-epoxy-(5Z,11Z,14Z)-eicosatrienoate + oxidized [NADPH--hemoprotein reductase] + H2O + H(+) [RHEA:49884]
  (5Z,8Z,11Z,14Z)-eicosatetraenoate + reduced [NADPH--hemoprotein reductase] + O2 => (11R,12S)-epoxy-(5Z,8Z,14Z)-eicosatrienoate + oxidized [NADPH--hemoprotein reductase] + H2O + H(+) [RHEA:49880]
  (5Z,8Z,11Z,14Z)-eicosatetraenoate + reduced [NADPH--hemoprotein reductase] + O2 => (14S,15R)-epoxy-(5Z,8Z,11Z)-eicosatrienoate + oxidized [NADPH--hemoprotein reductase] + H2O + H(+) [RHEA:49856]
  (5Z,8Z,11Z,14Z)-eicosatetraenoate + reduced [NADPH--hemoprotein reductase] + O2 => (14R,15S)-epoxy-(5Z,8Z,11Z)-eicosatrienoate + oxidized [NADPH--hemoprotein reductase] + H2O + H(+) [RHEA:49860]
  (5Z,8Z,11Z,14Z,17Z)-eicosapentaenoate + reduced [NADPH--hemoprotein reductase] + O2 => (17R,18S)-epoxy-(5Z,8Z,11Z,14Z)-eicosatetraenoate + oxidized [NADPH--hemoprotein reductase] + H2O + H(+) [RHEA:39779]
  (4Z,7Z,10Z,13Z,16Z,19Z)-docosahexaenoate + reduced [NADPH--hemoprotein reductase] + O2 => (19S,20R)-epoxy-(4Z,7Z,10Z,13Z,16Z)-docosapentaenoate + oxidized [NADPH--hemoprotein reductase] + H2O + H(+) [RHEA:52124]
  (4Z,7Z,10Z,13Z,16Z,19Z)-docosahexaenoate + reduced [NADPH--hemoprotein reductase] + O2 => (19R,20S)-epoxy-(4Z,7Z,10Z,13Z,16Z)-docosapentaenoate + oxidized [NADPH--hemoprotein reductase] + H2O + H(+) [RHEA:52120]
  all-trans-retinol + reduced [NADPH--hemoprotein reductase] + O2 => all-trans-retinal + oxidized [NADPH--hemoprotein reductase] + 2 H2O + H(+) [RHEA:42092]
  all-trans-retinal + reduced [NADPH--hemoprotein reductase] + O2 => all-trans-retinoate + oxidized [NADPH--hemoprotein reductase] + H2O + 2 H(+) [RHEA:42088]
  (13S)-hydroperoxy-(9Z,11E)-octadecadienoate => 13-oxo-(9Z,11E)-octadecadienoate + H2O [RHEA:48716]
  (12S)-hydroperoxy-(5Z,8Z,10E,14Z)-eicosatetraenoate => 12-oxo-(5Z,8Z,10E,14Z)-eicosatetraenoate + H2O [RHEA:37947]
  (15S)-hydroperoxy-(5Z,8Z,11Z,13E)-eicosatetraenoate => 15-oxo-(5Z,8Z,11Z,13E)-eicosatetraenoate + H2O [RHEA:48636]
  (5S)-hydroperoxy-(6E,8Z,11Z,14Z)-eicosatetraenoate => 5-oxo-(6E,8Z,11Z,14Z)-eicosatetraenoate + H2O [RHEA:48632]
  Cofactors: heme
  Location: Endoplasmic reticulum membrane; Peripheral membrane protein. Mitochondrion inner membrane; Peripheral membrane protein. Microsome membrane; Peripheral membrane protein. Cytoplasm
  Function: A cytochrome P450 monooxygenase involved in the metabolism of various endogenous substrates, including fatty acids, steroid hormones and vitamins. Mechanistically, uses molecular oxygen inserting one oxygen atom into a substrate, and reducing the second into a water molecule, with two electrons provided by NADPH via cytochrome P450 reductase (CPR; NADPH-ferrihemoprotein reductase). Catalyzes the hydroxylation of carbon-hydrogen bonds. Exhibits high catalytic activity for the formation of hydroxyestrogens from estrone (E1) and 17beta-estradiol (E2), namely 2-hydroxy E1 and E2, as well as D-ring hydroxylated E1 and E2 at the C15alpha and C16alpha positions. Displays different regioselectivities for polyunsaturated fatty acids (PUFA) hydroxylation. Catalyzes the epoxidation of double bonds of certain PUFA. Converts arachidonic acid toward epoxyeicosatrienoic acid (EET) regioisomers, 8,9-, 11,12-, and 14,15-EET, that function as lipid mediators in the vascular system. Displays an absolute stereoselectivity in the epoxidation of eicosapentaenoic acid (EPA) producing the 17(R),18(S) enantiomer. May play an important role in all-trans retinoic acid biosynthesis in extrahepatic tissues. Catalyzes two successive oxidative transformation of all-trans retinol to all-trans retinal and then to the active form all-trans retinoic acid. May also participate in eicosanoids metabolism by converting hydroperoxide species into oxo metabolites (lipoxygenase-like reaction, NADPH-independent).
  Evidence for the pathway: by similarity
Member: Cytochrome P450 1B1, gene Cyp1b1, UniProt Q64429, EC 1.14.14.1, 4.2.1.152
  an organic molecule + reduced [NADPH--hemoprotein reductase] + O2 => an alcohol + oxidized [NADPH--hemoprotein reductase] + H2O + H(+) [RHEA:17149] PMID:23821647
  17beta-estradiol + reduced [NADPH--hemoprotein reductase] + O2 => 2-hydroxy-17beta-estradiol + oxidized [NADPH--hemoprotein reductase] + H2O + H(+) [RHEA:47212] PMID:23821647
  17beta-estradiol + reduced [NADPH--hemoprotein reductase] + O2 => 4-hydroxy-17beta-estradiol + oxidized [NADPH--hemoprotein reductase] + H2O + H(+) [RHEA:47280] PMID:23821647
  estrone + reduced [NADPH--hemoprotein reductase] + O2 => 2-hydroxyestrone + oxidized [NADPH--hemoprotein reductase] + H2O + H(+) [RHEA:47208]
  estrone + reduced [NADPH--hemoprotein reductase] + O2 => 4-hydroxyestrone + oxidized [NADPH--hemoprotein reductase] + H2O + H(+) [RHEA:47292]
  testosterone + reduced [NADPH--hemoprotein reductase] + O2 => 6beta,17beta-dihydroxyandrost-4-en-3-one + oxidized [NADPH--hemoprotein reductase] + H2O + H(+) [RHEA:46296]
  progesterone + reduced [NADPH--hemoprotein reductase] + O2 => 6beta-hydroxyprogesterone + oxidized [NADPH--hemoprotein reductase] + H2O + H(+) [RHEA:47252]
  progesterone + reduced [NADPH--hemoprotein reductase] + O2 => 16alpha-hydroxyprogesterone + oxidized [NADPH--hemoprotein reductase] + H2O + H(+) [RHEA:47260]
  all-trans-retinol + reduced [NADPH--hemoprotein reductase] + O2 => all-trans-retinal + oxidized [NADPH--hemoprotein reductase] + 2 H2O + H(+) [RHEA:42092] PMID:15258110
  all-trans-retinal + reduced [NADPH--hemoprotein reductase] + O2 => all-trans-retinoate + oxidized [NADPH--hemoprotein reductase] + H2O + 2 H(+) [RHEA:42088] PMID:15258110
  (5Z,8Z,11Z,14Z)-eicosatetraenoate + reduced [NADPH--hemoprotein reductase] + O2 => (8R,9S)-epoxy-(5Z,11Z,14Z)-eicosatrienoate + oxidized [NADPH--hemoprotein reductase] + H2O + H(+) [RHEA:49884]
  (5Z,8Z,11Z,14Z)-eicosatetraenoate + reduced [NADPH--hemoprotein reductase] + O2 => (11R,12S)-epoxy-(5Z,8Z,14Z)-eicosatrienoate + oxidized [NADPH--hemoprotein reductase] + H2O + H(+) [RHEA:49880]
  (5Z,8Z,11Z,14Z)-eicosatetraenoate + reduced [NADPH--hemoprotein reductase] + O2 => (11S,12R)-epoxy-(5Z,8Z,14Z)-eicosatrienoate + oxidized [NADPH--hemoprotein reductase] + H2O + H(+) [RHEA:49876]
  (5Z,8Z,11Z,14Z)-eicosatetraenoate + reduced [NADPH--hemoprotein reductase] + O2 => (14R,15S)-epoxy-(5Z,8Z,11Z)-eicosatrienoate + oxidized [NADPH--hemoprotein reductase] + H2O + H(+) [RHEA:49860]
  (5S)-hydroperoxy-(6E,8Z,11Z,14Z)-eicosatetraenoate => 5-oxo-(6E,8Z,11Z,14Z)-eicosatetraenoate + H2O [RHEA:48632]
  (12S)-hydroperoxy-(5Z,8Z,10E,14Z)-eicosatetraenoate => 12-oxo-(5Z,8Z,10E,14Z)-eicosatetraenoate + H2O [RHEA:37947]
  (13S)-hydroperoxy-(9Z,11E)-octadecadienoate => 13-oxo-(9Z,11E)-octadecadienoate + H2O [RHEA:48716]
  (15S)-hydroperoxy-(5Z,8Z,11Z,13E)-eicosatetraenoate => 15-oxo-(5Z,8Z,11Z,13E)-eicosatetraenoate + H2O [RHEA:48636]
  Cofactors: heme
  Regulation: Enzyme activity is increased by cytochrome b5 (PubMed:23821647). Enzyme activity is increased by liposomes containing anionic phospholipids, phosphatidic acid and cardiolipin. Inhibited by naringenin with an IC(50) of 5 uM (By similarity).
  Location: Endoplasmic reticulum membrane; Peripheral membrane protein. Microsome membrane; Peripheral membrane protein. Mitochondrion
  Function: A cytochrome P450 monooxygenase involved in the metabolism of various endogenous substrates, including fatty acids, steroid hormones and vitamins (By similarity). Mechanistically, uses molecular oxygen inserting one oxygen atom into a substrate, and reducing the second into a water molecule, with two electrons provided by NADPH via cytochrome P450 reductase (NADPH--hemoprotein reductase) (By similarity). Exhibits catalytic activity for the formation of hydroxyestrogens from 17beta-estradiol (E2), namely 2- and 4-hydroxy E2 (PubMed:23821647). Metabolizes testosterone and progesterone to B or D ring hydroxylated metabolites (By similarity). May act as a major enzyme for all-trans retinoic acid biosynthesis in extrahepatic tissues. Catalyzes two successive oxidative transformation of all-trans retinol to all-trans retinal and then to the active form all-trans retinoic acid (PubMed:15258110). Catalyzes the epoxidation of double bonds of certain PUFA. Converts arachidonic acid toward epoxyeicosatrienoic acid (EpETrE) regioisomers, 8,9-, 11,12-, and 14,15- EpETrE, that function as lipid mediators in the vascular system (PubMed:15258110). Additionally, displays dehydratase activity toward oxygenated eicosanoids hydroperoxyeicosatetraenoates (HpETEs). This activity is independent of cytochrome P450 reductase, NADPH, and O2 (By similarity). Also involved in the oxidative metabolism of xenobiotics, particularly converting polycyclic aromatic hydrocarbons and heterocyclic aryl amines procarcinogens to DNA-damaging products (By similarity). Plays an important role in retinal vascular development. Under ambient/hyperoxic O2 conditions, promotes angiogenesis and capillary morphogenesis of retinal endothelial cells and pericytes, likely by metabolizing the oxygenated products symptomatic of oxidative stress (PubMed:19005183, PubMed:20032512, PubMed:23568032). Also, contributes to oxidative homeostasis and ultrastructural organization and function of trabecular meshwork tissue through modulation of POSTN expression (PubMed:23979599).
  Evidence for the pathway: by similarity
Member: Cytochrome P450 7B1, gene Cyp7b1, UniProt Q60991, EC 1.14.14.26, 1.14.14.29
  25-hydroxycholesterol + reduced [NADPH--hemoprotein reductase] + O2 => 7alpha,25-dihydroxycholesterol + oxidized [NADPH--hemoprotein reductase] + H2O + H(+) [RHEA:24308] PMID:10748047, PMID:11067870, PMID:9144166, PMID:9295351
  (25R)-cholest-5-ene-3beta,26-diol + reduced [NADPH--hemoprotein reductase] + O2 => (25R)-cholest-5-en-3beta,7alpha,26-triol + oxidized [NADPH--hemoprotein reductase] + H2O + H(+) [RHEA:19041] PMID:10748047, PMID:11067870, PMID:9295351
  (24S)-hydroxycholesterol + reduced [NADPH--hemoprotein reductase] + O2 => (24S)-7alpha-dihydroxycholesterol + oxidized [NADPH--hemoprotein reductase] + H2O + H(+) [RHEA:46124] PMID:11067870
  (24S)-25-epoxycholesterol + reduced [NADPH--hemoprotein reductase] + O2 => (24S,25)-epoxy-7alpha-hydroxycholesterol + oxidized [NADPH--hemoprotein reductase] + H2O + H(+) [RHEA:46464] PMID:10748047
  (22R)-hydroxycholesterol + reduced [NADPH--hemoprotein reductase] + O2 => (22R,7alpha)-dihydroxycholesterol + oxidized [NADPH--hemoprotein reductase] + H2O + H(+) [RHEA:46460] PMID:10748047
  androst-5-en-3beta,17beta-diol + reduced [NADPH--hemoprotein reductase] + O2 => androst-5-en-3beta,7alpha,17beta-triol + oxidized [NADPH--hemoprotein reductase] + H2O + H(+) [RHEA:46204]
  5alpha-androstane-3beta,17beta-diol + reduced [NADPH--hemoprotein reductase] + O2 => 5alpha-androstane-3beta,6alpha,17beta-triol + oxidized [NADPH--hemoprotein reductase] + H2O + H(+) [RHEA:46200]
  3beta-hydroxyandrost-5-en-17-one + reduced [NADPH--hemoprotein reductase] + O2 => 3beta,7alpha-dihydroxyandrost-5-en-17-one + oxidized [NADPH--hemoprotein reductase] + H2O + H(+) [RHEA:46192] PMID:9144166
  3beta-hydroxy-5alpha-androstan-17-one + reduced [NADPH--hemoprotein reductase] + O2 => 3beta,7alpha-dihydroxy-5alpha-androstan-17-one + oxidized [NADPH--hemoprotein reductase] + H2O + H(+) [RHEA:43896]
  pregnenolone + reduced [NADPH--hemoprotein reductase] + O2 => 7alpha-hydroxypregnenolone + oxidized [NADPH--hemoprotein reductase] + H2O + H(+) [RHEA:46196] PMID:9144166
  Cofactors: heme
  Regulation: Inhibited by drugs voriconazole and metyrapone.
  Location: Endoplasmic reticulum membrane; Multi-pass membrane protein. Microsome membrane; Multi-pass membrane protein
  Evidence for the pathway: experimental (PMID:9144166)
Member: 3 beta-hydroxysteroid dehydrogenase/Delta 5-->4-isomerase type 1, gene Hsd3b1, UniProt P24815, EC 1.1.1.145, 1.1.1.270, 1.1.1.210, 5.3.3.1
  a 3beta-hydroxy-Delta(5)-steroid + NAD(+) = a 3-oxo-Delta(5)-steroid + NADH + H(+) [RHEA:24076]
  pregnenolone + NAD(+) = pregn-5-ene-3,20-dione + NADH + H(+) [RHEA:43924]
  3beta-hydroxyandrost-5-en-17-one + NAD(+) = androst-5-ene-3,17-dione + NADH + H(+) [RHEA:43932]
  androst-5-en-3beta,17beta-diol + NAD(+) = 17beta-hydroxy-androst-5-en-3-one + NADH + H(+) [RHEA:56932]
  a 3beta-hydroxysteroid + NADP(+) = a 3-oxosteroid + NADPH + H(+) [RHEA:34787]
  5alpha-androstane-3beta,17beta-diol + NADP(+) = 17beta-hydroxy-5alpha-androstan-3-one + NADPH + H(+) [RHEA:16297]
  3beta-hydroxy-5alpha-androstan-17-one + NADP(+) = 5alpha-androstan-3,17-dione + NADPH + H(+) [RHEA:56916]
  a 3-oxo-Delta(5)-steroid = a 3-oxo-Delta(4)-steroid [RHEA:14709]
  pregn-5-ene-3,20-dione = progesterone [RHEA:43928]
  androst-5-ene-3,17-dione = androst-4-ene-3,17-dione [RHEA:43936]
  17beta-hydroxy-androst-5-en-3-one = testosterone [RHEA:56936]
  5alpha-androstane-3beta,17beta-diol + NAD(+) = 17beta-hydroxy-5alpha-androstan-3-one + NADH + H(+) [RHEA:42184]
  Location: Endoplasmic reticulum membrane; Single-pass membrane protein. Mitochondrion membrane; Single-pass membrane protein
  Evidence for the pathway: by similarity
